Chemerin-CCRL2 receptor-ligand scavenger complex
Organism: Homo sapiens
Complex Portal accession: CPX-26545
Also called: Chemerin-CRAM receptor complex; Chemerin-RARRES2 complex; TIG2-CCRL2 complex
Assembly: Heterodimer

Chemerin-scavenger receptor complex. CCRL2 binds chemerin with high-affinity but at a lower affinity than CMKLR1 (Q99788) or CMKLR2 (P46091), forming a nonfunctional chemerin receptor complex which serves as a scavenger and does not mediate transmembrane signalling. However, CCRL2 is able establish concentration gradients by binding and delivering chemerin, thus allowing its involvement in a variety of functions. CCRL2's functions is dependent on CMKLR1 expression.

Gene Ontology: decoy receptor complex (GO:0140368); scavenger receptor activity (GO:0005044); regulation of chemokine activity (GO:1900136)

Components:
- CCRL2 (C-C chemokine receptor-like 2, UniProt O00421), 1 copy
- RARRES2 (Retinoic acid receptor responder protein 2, UniProt Q99969), 1 copy

Evidence: biological system reconstruction evidence based on inference from background scientific knowledge used in manual assertion (ECO:0005547)
References: PMID 35875143, PMID 39616240, PMID 39466725, PMID 39752296